EIF2AK3 (Homo sapiens): relations recorded in Comparative Toxicogenomics Database
Gene-to-gene relations here were derived automatically, often by joining two papers through a shared chemical. They need not mean that one gene acts on the other.

EIF2AK3 changes the state of ATG5 [PMID 18787411]; CASP3 [PMID 27323860]; CASP8 [PMID 18787411]; CASP9 [PMID 27323860]; EIF2S1 [PMID 3352609, 7622470, 7641700, 9930704, 10026192, 11432733 and 95 more]; FADD [PMID 18787411]; FAS [PMID 18787411]; HSPA5 [PMID 18787411].
EIF2AK3 controls expression of ATF4 [PMID 27323860, 31891755, 32397857, 37956312]; ATG5 [PMID 18787411]; CXCL8 [PMID 27578021]; DDIT3 [PMID 21703327, 24802810, 27323860, 27358234, 31891755, 35033536]; HSPA5 [PMID 27358234].
EIF2AK3 has its expression controlled by ATF3 [PMID 26917416]; CYP2D6 [PMID 36083301]; NOG [PMID 27188386]; NUS1 [PMID 33812996].
EIF2AK3 has its state changed by CAT [PMID 25341683]; CDK5 [PMID 29705343]; FADD [PMID 18787411]; FAS [PMID 18787411]; HSPA5 [PMID 16204082]; INS; MAP4K4 [PMID 24865413]; MYC [PMID 30266318]; NDRG1 [PMID 24532803]; NR4A1; PTPN1 [PMID 28359145].
EIF2AK3 is affected by 17beta-estradiol [PMID 19167446, 20106945]; 17beta-hydroxy-5alpha-androstan-3-one [PMID 29581250]; 2,2',4,4'-Tetrabromodiphenyl ether [PMID 19095052]; 2,3-dimethoxynaphthalene-1,4-dione [PMID 21703327]; 2-tert-butylhydroquinone [PMID 25341683]; 3-methyladenine [PMID 32569804]; 4-phenylbutyric acid [PMID 27470132, 27484784, 27638906, 28063906, 28245985, 30796460 and 5 more]; 5-fluorouracil [PMID 29879413, 32535746]; Alisol B [PMID 20197400]; Arsenic [PMID 25304211]; Arsenic Trioxide [PMID 17963750, 22922937, 27638049]; Aurin [PMID 25477506]; BAPTA [PMID 28181380]; Benzo[ghi]perylene [PMID 35182551]; CGP 52608 [PMID 28238834]; CH-223191 [PMID 35182551, 36646296]; Ca ++ [PMID 26609140]; Chitosamine [PMID 19383982, 33812996]; Copper [PMID 30911355]; D-penicillamine [PMID 22843330]; Delta(9)-tetrahydrocannabinol [PMID 29691375]; Dithiothreitol [PMID 25321315]; EUK-134 [PMID 34808100]; Evodiamine [PMID 34808100]; FR900359 [PMID 37730182].
EIF2AK3 is affected by Glucosamine [PMID 19383982, 33812996]; Glucose [PMID 31022492]; Gold [PMID 26551149]; L-BMAA [PMID 27748814]; Lactic Acid [PMID 30851411]; Licochalcone B [PMID 35948134]; N(alpha)-methyl-L-tryptophan [PMID 31054353]; N-acetyl-L-cysteine [PMID 19722195, 25341683, 27784618, 30300626, 32506763, 35288263 and 2 more]; N-benzyloxycarbonyl-L-leucyl-L-leucyl-L-leucinal [PMID 27638906]; Niflumic acid [PMID 21067863]; Norbinaltorphimine [PMID 27323860]; Pendulone [PMID 35288263]; Resveratrol [PMID 23557933, 24224909, 24264887]; S-butyl-DL-homocysteine (S,R)-sulfoximine [PMID 25341683]; Salinomycin [PMID 35914560]; Sodium iodate [PMID 24053669]; T-2 toxin [PMID 31863870, 34637808, 34673134]; Zinc deficiency [PMID 18593933]; aflatoxin B1 [PMID 30157460]; amiodarone [PMID 19774075]; aristolochic acid A [PMID 33212167]; azaspiracid [PMID 28939011]; benomyl [PMID 27784618]; benzo[a]pyrene diol epoxide I [PMID 20382639, 35297523]; bilirubin IXalpha [PMID 20196124].
EIF2AK3 is affected by bisphenol A [PMID 22574217, 31601247]; bortezomib [PMID 15509775, 16928686, 22262760]; brefeldin A [PMID 24865413]; bufalin [PMID 23949904]; cadmium atom [PMID 20600546, 33891997, 37300854, 37300869]; cadmium dichloride [PMID 17464326, 30796460, 33127495, 36731763]; caffeine [PMID 35688186]; calcitriol [PMID 35914560]; camptothecin [PMID 30266318]; cannabidiol [PMID 31699976]; cantharidin [PMID 27113412, 35398186]; carbamazepine [PMID 24752500]; chelator [PMID 30911355]; chenodeoxycholic acid [PMID 33819548]; chromium(6+) [PMID 30416085]; chrysophanol [PMID 30300626]; ciglitazone [PMID 21067863]; cisplatin [PMID 30871063]; copper(II) sulfate [PMID 19549813]; coumarin [PMID 35688186]; coumestrol [PMID 19167446]; cycloheximide [PMID 35182551]; cyclosporin A [PMID 20106945, 21632981, 25562108, 27989131]; deguelin [PMID 25322282]; demethoxycurcumin [PMID 26264395].
EIF2AK3 is affected by deoxycholic acid [PMID 33819548]; diclofenac [PMID 24752500, 26609140]; disodium selenite [PMID 34520753]; dorsomorphin [PMID 27188386]; efavirenz [PMID 28940366]; ethanol [PMID 24224909]; exendin-4 [PMID 30253173]; fisetin [PMID 28181380]; flavokawain B [PMID 30025493]; fluoride salt [PMID 20709135]; formaldehyde [PMID 20655997, 24140967]; fumonisin B1 [PMID 31891755]; geraniol [PMID 30141137]; glutathione [PMID 24515801, 30266318]; glycochenodeoxycholic acid [PMID 33819548]; glycocholic acid [PMID 33819548]; glycodeoxycholic acid [PMID 33819548]; hexadecanoic acid [PMID 30547786, 32369900]; homocysteine [PMID 22964297]; hydrogen peroxide [PMID 20044591]; hydroquinone [PMID 24053669, 36646296]; indinavir [PMID 32535746]; indometacin [PMID 32535746]; linsidomine [PMID 21703327]; lipopolysaccharide [PMID 19675143, 28245985, 31654708].
EIF2AK3 is affected by metformin [PMID 36764371]; methamphetamine [PMID 27323860, 29705343]; methylmercury chloride [PMID 28001369]; mono(2-ethylhexyl) phthalate [PMID 36005737]; naltrexone [PMID 27323860]; niclosamide [PMID 26917416, 31398420]; ochratoxin A [PMID 30763683, 33465424, 36058351, 36587836]; oleic acid [PMID 30547786, 32369900]; ouabain [PMID 31436044]; p-Coumaric acid [PMID 29879413]; p-coumaric acid [PMID 29879413]; paraquat [PMID 22245251, 27442881, 28986289, 34097952]; perhexiline [PMID 36083301]; platycodin D [PMID 22784044]; potassium dichromate [PMID 32569804]; psoralen [PMID 31364909]; pterostilbene [PMID 25341683]; pyrazinecarboxamide [PMID 28063906]; quercetin [PMID 24368982, 24612139]; rifampicin [PMID 27470132]; rigosertib [PMID 22351695]; rotenone [PMID 19233273, 28359145, 30141137, 33137417, 35654124]; sertraline [PMID 24865413]; silver molecular entity [PMID 29306025]; sodium arsenite [PMID 21911445, 28973481, 32506763, 34032870].
EIF2AK3 is affected by sorafenib [PMID 17548474, 18787411]; sulforaphane [PMID 22922937]; sulindac [PMID 32535746]; sunitinib [PMID 31533062]; tartrazine [PMID 33819548]; thapsigargin [PMID 17963750, 22378314, 23576437, 23741617, 24150608, 24224909 and 6 more]; thymoquinone [PMID 29981725]; titanium dioxide [PMID 30273564, 31298478, 31769605]; toosendanin [PMID 36801351]; trichostatin A [PMID 24935251]; triclocarban [PMID 30592132]; troglitazone [PMID 32535746]; tunicamycin [PMID 16330322, 22001960, 22378314, 22959925, 23741617, 24224909 and 5 more]; urethane [PMID 28818685]; ursolic acid [PMID 24802810, 36587836]; valproic acid [PMID 19136453, 21427059, 26272509, 27188386, 28001369]; vanillic acid [PMID 36764371]; vorinostat [PMID 18787411, 20962572].
EIF2AK3 is in a complex with FAS; HSPA5; RORA.